STAT6: pathway-derived functional interactions
Reactome functional interaction network. Organism: Homo sapiens.

STAT6 acts on [catalysis] AKT1, AKT2, AKT3, PRKCE, PRKCG, PRKCI, PRKCQ, PRKD1, PRKD2, PRKD3.
STAT6 acts on [expression control] BCL2L1, CCL11, IL1R1, IRF1, NCOA3, SELE, TNF.
STAT6 acts on and is inhibited (-) by [activation, inhibition] BCL6, HMGA1, MYB, MYBL1.
STAT6 acts on and is inhibited (-) by [expression control, inhibition] IRF4.
STAT6 is acted on by [activation, same complex, shared input] IL13RA1, JAK2, TYK2.
STAT6 is acted on by [activation] IL12A, IL12B, IL12RB1, IL12RB2, PTPN2.
STAT6 is acted on by [catalysis] MAPK15, MAPK3, MAPK6, MAPK7.
STAT6 is acted on by [expression control] RAD21.
STAT6 is functionally linked, without direction, to [activation, catalysis, inhibition, same complex, shared input] JAK3.
STAT6 is functionally linked, without direction, to [activation, inhibition, same complex, shared input] IL2RG, IL4, IL4R, JAK1.
STAT6 is functionally linked, without direction, to [same complex, shared input] ERBB2, ERBB4, ETS1, GAB1, GAB2, GAB3, IL13, PDGFA, PDGFB, PDGFRA, PDGFRB, PIK3CB, PLCG1, RASA1, RASAL2, SHC3, SOS1, SOS2, STING1, TBK1.
STAT6 is functionally linked, without direction, to [same complex] PARP14.
STAT6 is functionally linked, without direction, to [same reaction] CEBPB, EGR2, GTF3A, SP1, SPI1.
STAT6 is inhibited by (-) [inhibition] PTPN6.